OR6K3 (olfactory receptor, family 6, subfamily K, member 3)
Signalling relations curated in SPIKE. Organism: Homo sapiens.

Member of: Olfactory receptors-F6 (family)